Molybdopterin biosynthesis in Bordetella bronchiseptica (strain ATCC BAA-588 / NCTC 13252 / RB50) (Alcaligenes bronchisepticus)

Class: Cofactor biosynthesis

Member: Cyclic pyranopterin monophosphate synthase, gene moaC (BB1330), UniProt Q7WMR0, EC 4.6.1.17
  (8S)-3',8-cyclo-7,8-dihydroguanosine 5'-triphosphate = cyclic pyranopterin phosphate + diphosphate [RHEA:49580]
  Function: Catalyzes the conversion of (8S)-3',8-cyclo-7,8-dihydroguanosine 5'-triphosphate to cyclic pyranopterin monophosphate (cPMP).
  Evidence for the pathway: by sequence model
